Atlantic cod Drug Metabolism (SMP0128700)

Organism: Homo sapiens
Category: Metabolite Pathway / Metabolic

Compounds and other labels in the diagram
Amino acids; Protein